Regulator: NKX1-1 (NK1 homeobox 1)
Species: Homo sapiens
Database: CollecTRI2
Regulator class: DNA-binding transcription factor
Content: signed links from curated resources and from text mining of abstracts (ExTRI2); counts in brackets are statements of an increase or a decrease

Activated targets (2):
- LEP (leptin): ExTRI2; PMID 21126319
- NPY (neuropeptide Y): ExTRI2; PMID 21126319
